mmu-miR-1955-5p
Mus musculus, miRTarBase

Content: experimentally tested microRNA to target interactions; genes are those of the organism named

Weak evidence from HITS-CLIP, PMID 21258322 (14):
- Mrpl45 (mitochondrial ribosomal protein L45)
- 2010315B03Rik (RIKEN cDNA 2010315B03 gene)
- Zfp385c (zinc finger protein 385C)
- Kif3a (kinesin family member 3A)
- Prdx1 (peroxiredoxin 1)
- Ercc6 (excision repair cross-complementing rodent repair deficiency, complementation group 6)
- Slc35d2 (solute carrier family 35, member D2)
- Cbln3 (cerebellin 3 precursor protein)
- Tceanc (transcription elongation factor A (SII) N-terminal and central domain containing)
- Ca9 (carbonic anhydrase 9)
- Rbm48 (RNA binding motif protein 48)
- Rbm11 (RNA binding motif protein 11)
- Sumf2 (sulfatase modifying factor 2)
- Hsd17b7 (hydroxysteroid (17-beta) dehydrogenase 7)

Weak evidence from HITS-CLIP, PMID 23142080 (2):
Foxk1 Zfp46
